Cyclin-dependent kinase 1 (CDC28, UniProt P00546)

Organism: Saccharomyces cerevisiae S288C
EC: 2.7.11.22

Function
Cyclin-dependent kinase (CDK) catalytic subunit; master regulator of mitotic and meiotic cell cycles; alternately associates with G1, S, G2/M phase cyclins, which provide substrate specificity; regulates basal transcription, chromosome dynamics, growth, morphogenesis; transcript induction in osmostress involves antisense RNA; human homologs CDK1, CDK2, CDK3 can each complement yeast cdc28 thermosensitive mutants; human CDK1, CDK2 can each complement yeast cdc28 null mutant . - Yeast Genome

Regulation
Phosphorylated protein SIC1 inhibits (-) Cyclin-dependent kinase 1
Phosphorylated cyclin-dependent kinase inhibitor FAR1 inhibits (-) Cyclin-dependent kinase 1